The integrative metabolism pathway map according to the KEGG pathway database
Metabolomic Study on Nude Mice Models of Gastric Cancer Treated with Modified Si Jun Zi Tang via HILIC UHPLC-Q-TOF/MS Analysis. Shanshan Nie, et al. Evid Based Complement Alternat Med. 2019;2019:3817879. PMC6612382, F8

The integrative metabolism pathway map according to the KEGG pathway database. The perturbed metabolism pathways mainly includes glycolysis, nucleotide metabolism, amino acid metabolism, and lipid metabolism. The blue colour metabolites represent downregulated, while the red colour metabolites represent upregulated, in the model group. The blue arrows represent downregulated, and the red arrows represent upregulated, metabolites in the MSJZT group.
